Wapl (MGI:MGI:2675859)
GO-CAM causal activity model. Organism: Mus musculus.

Annotated activities:
- Wapl acts causally upstream of or within regulation of chromosome segregation [mutant phenotype: PMID 23975099]
- Wapl acts causally upstream of or within positive regulation of fibroblast proliferation [mutant phenotype: PMID 23975099]
- Wapl acts causally upstream of or within response to toxic substance [direct assay: PMID 15620708]
- Wapl acts causally upstream of or within positive regulation of translation (occurs in cellular_component; occurs in oocyte; input Bub3) [direct assay: PMID 32284991]
- Wapl acts causally upstream of or within regulation of meiotic cell cycle (occurs in cellular_component; occurs in oocyte) [RNAi: PMID 32284991]
- Wapl acts causally upstream of or within regulation of meiotic cell cycle (occurs in oocyte) [direct assay: PMID 32284991]
- Wapl acts causally upstream of or within spindle assembly checkpoint signaling (occurs in cellular_component; occurs in oocyte) [morpholino experiment: PMID 32284991]
- Wapl acts causally upstream of or within spindle assembly involved in female meiosis [direct assay: PMID 32284991]
- Wapl acts causally upstream of or within attachment of spindle microtubules to kinetochore (occurs in cellular_component; occurs in oocyte) [RNAi: PMID 32284991]
- Wapl acts causally upstream of or within homologous chromosome pairing at meiosis (occurs in cellular_component; occurs in oocyte) [RNAi, mutant phenotype: PMID 32284991, PMID 32328639]
- Wapl acts causally upstream of or within meiotic chromosome separation (occurs in cellular_component; occurs in oocyte; existence overlaps meiosis I cell cycle phase) [mutant phenotype: PMID 32328639]
- Wapl acts causally upstream of or within obsolete cohesin unloading (occurs in cellular_component; input Smc3) [mutant phenotype: PMID 32328639]
- Wapl acts causally upstream of or within obsolete cohesin unloading (occurs in cellular_component; input Smc1a) [mutant phenotype: PMID 32328639]
- Wapl acts causally upstream of or within obsolete cohesin unloading (occurs in cellular_component; input Rad21) [mutant phenotype: PMID 32328639]
- Wapl acts causally upstream of or within chromatin looping (occurs in cellular_component; occurs in oocyte) [mutant phenotype: PMID 32328639]
- Wapl acts causally upstream of or within obsolete cohesin unloading (occurs in cellular_component; input Smc3; existence overlaps meiosis I cell cycle phase) [direct assay: PMID 32328639]
- Wapl acts causally upstream of or within mitotic cell cycle [genetic interaction: PMID 23975099]
- Wapl acts causally upstream of or within obsolete regulation of cohesin loading [mutant phenotype: PMID 23975099]
- Wapl acts causally upstream of or within regulation of chromosome condensation [mutant phenotype: PMID 23975099]
- Wapl has protein binding; input Bub3; occurs in cellular_component; occurs in oocyte [physical interaction: PMID 32284991]
Other statements:
- Wapl (located in chromatin) [direct assay: PMID 23920377]
- Wapl (located in chromosome (part of oocyte)) [direct assay: PMID 32284991]
- Wapl (located in germinal vesicle) [direct assay: PMID 32284991]
- Wapl (located in kinetochore (part of oocyte)) [direct assay: PMID 32284991]
- Wapl (located in synaptonemal complex (part of testis; part of spermatocyte)) [direct assay: PMID 15620708]
- attachment of spindle microtubules to kinetochore (occurs in oocyte) [morpholino experiment: PMID 32284991]
- homologous chromosome pairing at meiosis (occurs in oocyte) [morpholino experiment: PMID 32284991]
- positive regulation of translation (occurs in oocyte) [RNAi: PMID 32284991]
- positive regulation of translation (occurs in oocyte) [morpholino experiment: PMID 32284991]
- spindle assembly checkpoint signaling (occurs in oocyte) [RNAi: PMID 32284991]